MNXR146210: precorrin-6A synthase (deacetylating)

Reaction: S-adenosyl-L-homocysteine (MNXM1102167) + Precorrin 6A (MNXM1368322) + acetate (MNXM26) = S-adenosyl-L-methionine (MNXM1363767) + Precorrin 5 (MNXM729933) + H2O (WATER)
Not balanced or not checked.
Compounds:
- S-adenosyl-L-homocysteine (MNXM1102167; chebi:57856), C14H20N6O5S, charge 0, SMILES NC1=NC=NC2=C1N=CN2[C@@H]1O[C@H](CSCC[C@H]([NH3+])C(=O)[O-])[C@@H](O)[C@H]1O
- Precorrin 6A (MNXM1368322; biggM:pre6a)
- acetate (MNXM26; chebi:30089), C2H3O2, charge -1, SMILES CC(=O)[O-]
- S-adenosyl-L-methionine (MNXM1363767; chebi:59789), C15H23N6O5S, charge 1, SMILES C[S+](CC[C@H]([NH3+])C(=O)[O-])C[C@H]1O[C@@H](N2C=NC3=C2N=CN=C3N)[C@H](O)[C@@H]1O
- Precorrin 5 (MNXM729933; biggM:pre5)
- H2O (WATER; mnx:WATER), H2O, charge 0, SMILES [H]O[H]
EC numbers: 2.1.1.152 (precorrin-6A synthase (deacetylating))

The same reaction in each source database:
- BiGG R05219: Acetate + S-Adenosyl-L-homocysteine + H+ + Precorrin 6A = S-Adenosyl-L-methionine + H2O H2O + Precorrin 5
